Organism: Bos taurus
Type: enzyme
General function: Energy production and conversion
Specific function: Cytochrome c oxidase is the component of the respiratory chain that catalyzes the reduction of oxygen to water. Subunits 1-3 form the functional core of the enzyme complex. CO I is the catalytic subunit of the enzyme. Electrons originating in cytochrome c are transferred via the copper A center of subunit 2 and heme A of subunit 1 to the bimetallic center formed by heme A3 and copper B.

Pathways
Energy metabolism; Oxidative phosphorylation

Associated metabolites
Copper; Heme

Protein: Cytochrome c oxidase subunit 1 (gene COX1, UniProt Q45LD5, BMDBP00011)